Pathway: Calvin cycle
Organism: Physcomitrium patens (Spreading-leaved earth moss) (Physcomitrella patens)

Class: Carbohydrate biosynthesis

Member: Phosphoglycerate kinase, chloroplastic, UniProt P80659, EC 2.7.2.3
  (2R)-3-phosphoglycerate + ATP = (2R)-3-phospho-glyceroyl phosphate + ADP [RHEA:14801]
  Cofactors: Mg(2+)
  Location: Plastid, chloroplast
